MNXR164796: reaction in the MetaNetX namespace

Reaction: diphosphate (MNXM11) + AMP (MNXM728294) + (3R,4R)-3,4-dihydroxycyclohexa-1,5-diene-1-carbonyl-CoA (MNXM747783) = (3R,4R)-3,4-dihydroxy-3,4-dihydrobenzoate (MNXM146326) + ATP (MNXM3) + CoA (MNXM727276)
Mass and charge balanced.
Compounds:
- diphosphate (MNXM11; chebi:33019), HO7P2, charge -3, SMILES [H]OP(=O)([O-])OP(=O)([O-])[O-]
- AMP (MNXM728294; chebi:456215), C10H12N5O7P, charge -2, SMILES NC1=NC=NC2=C1N=CN2[C@@H]1O[C@H](COP(=O)([O-])[O-])[C@@H](O)[C@H]1O
- (3R,4R)-3,4-dihydroxycyclohexa-1,5-diene-1-carbonyl-CoA (MNXM747783; chebi:144823), C28H38N7O19P3S, charge -4, SMILES CC(C)(COP(=O)([O-])OP(=O)([O-])OC[C@H]1O[C@@H](N2C=NC3=C2N=CN=C3N)[C@H](O)[C@@H]1OP(=O)([O-])[O-])[C@@H](O)C(=O)NCCC(=O)NCCSC(=O)C1=C[C@@H](O)[C@H](O)C=C1
- (3R,4R)-3,4-dihydroxy-3,4-dihydrobenzoate (MNXM146326; chebi:75717), C7H7O4, charge -1, SMILES O=C([O-])C1=C[C@@H](O)[C@H](O)C=C1
- ATP (MNXM3; chebi:30616), C10H12N5O13P3, charge -4, SMILES NC1=NC=NC2=C1N=CN2[C@@H]1O[C@H](COP(=O)([O-])OP(=O)([O-])OP(=O)([O-])[O-])[C@@H](O)[C@H]1O
- CoA (MNXM727276; chebi:57287), C21H32N7O16P3S, charge -4, SMILES CC(C)(COP(=O)([O-])OP(=O)([O-])OC[C@H]1O[C@@H](N2C=NC3=C2N=CN=C3N)[C@H](O)[C@@H]1OP(=O)([O-])[O-])[C@@H](O)C(=O)NCCC(=O)NCCS
EC numbers: 6.2.1.M35

The same reaction in each source database:
- MetaCyc RXN-20417: (3R,4R)-3,4-dihydroxycyclohexa-1,5-diene-1-carboxylate + coenzyme A + ATP => (3R,4R)-3,4-dihydroxycyclohexa-1,5-diene-1-carbonyl-CoA + AMP + diphosphate
